Organism: Homo sapiens
Source: TFcensus, tissue

Members (22):
1. BACH2, BCL11A, CBFB, HHEX, IFI16, IRF4, IRF7, IRF8, KLF5, LEF1, MEF2C, MYBL1, NFKB1, PAX1, REL, RFX5, RUNX3, SP110, SPIB, STAT1, TP63, ZNF266

Category: tonsil